Type: small molecule
Organism: Homo sapiens

Targets:
- [this small molecule] up-regulates the activity of F2R by chemical activation. PMID 31160049
- [this small molecule] up-regulates the activity of F2RL1 by chemical activation. PMID 31160049

Regulator: PAR-1 (Protease-Activated Receptor) Selective Activating Peptide
Identifier: CID:71312048